# PUFKY_20MIN_AUXIN_TREND207_DN

Organism: Arabidopsis thaliana
Source: PlantGSEA

Downregulated genes by 20min_Fold Change in auxin_trend207 (Table S2 PubmedID:14648238)

To increase our understanding of the mode of action of auxin, we analyzed auxin-induced changes in the Arabidopsis transcriptome with microarrays representing 20,426 Arabidopsis genes. Treatment of etiolated seedlings with low concentrations of the auxin, indole-3-acetic acid (IAA), decreased the expression levels of 23 genes, whereas it increased the expression levels of 47 genes within 20 min. After 40 min, the directional trend in genomic change was predominantly an increase in gene expression. Among the most rapidly induced changes are those in genes encoding transcription factors. Promoter regions of transiently induced genes contained DNA motifs that bind auxin response (ARFat) and silence element binding factors whereas genes induced by IAA during the entire experimental period contained MYC and ARFat DNA motifs at higher frequencies. Six structurally diverse auxins were analyzed to determine genes that are unique to a specific auxin, as well as a common set of genes that are rapidly regulated by all tested auxins, thus enabling the identification of shared DNA motifs. In addition to ARFat, analysis of promoter regions of genes induced by all six auxins revealed the presence of an abscisic-acid-responsive DC3 promoter-binding factor and low temperature responsive elements suggesting a possible role for abscisic acid in modulating auxin-induced responses

Genes (64):
- 4CL3 (4-coumarate:CoA ligase 3)
- ACS1 (ACC synthase 1)
- ADH1 (alcohol dehydrogenase 1)
- ARI12 (RING/U-box superfamily protein)
- AT1G05650 (Pectin lyase-like superfamily protein)
- AT1G05670 (Pentatricopeptide repeat (PPR-like) superfamily protein)
- AT1G14390 (Leucine-rich repeat protein kinase family protein)
- AT1G14460 (AAA-type ATPase family protein)
- AT1G20750 (RAD3-like DNA-binding helicase protein)
- AT1G29580 (mediator of RNA polymerase II transcription subunit)
- AT1G29680 (histone acetyltransferase (DUF1264))
- AT1G30060 (COP1-interacting protein-like protein)
- AT1G33220 (Glycosyl hydrolase superfamily protein)
- AT1G48400 (F-box/RNI-like/FBD-like domains-containing protein)
- AT1G48530 (proteasome inhibitor-like protein)
- AT1G50390 (pfkB-like carbohydrate kinase family protein)
- AT1G52110 (Mannose-binding lectin superfamily protein)
- AT1G63350 (Disease resistance protein (CC-NBS-LRR class) family)
- AT1G63410 (LURP-one-like protein (DUF567))
- AT1G63490 (transcription factor jumonji (jmjC) domain-containing protein)
- AT1G66320 (F-box/RNI-like superfamily protein)
- AT1G66360 (Calcium-dependent lipid-binding (CaLB domain) family protein)
- AT3G10040 (sequence-specific DNA binding transcription factor)
- AT3G22770 (F-box associated ubiquitination effector family protein)
- AT3G44790 (TRAF-like family protein)
- AT3G57020 (Calcium-dependent phosphotriesterase superfamily protein)
- AT3G58300 (phospholipase-like protein (PEARLI 4) family protein)
- AT59 (Pectate lyase family protein)
- AT5G09340 (Ubiquitin family protein)
- AT5G37430 (hypothetical protein (DUF577))
- AT5G37460 (hypothetical protein (DUF577))
- AT5G40450 (A-kinase anchor-like protein)
- AT5G47210 (Hyaluronan / mRNA binding family)
- AT5G58160 (actin binding protein)
- BGLU24 (beta glucosidase 24)
- BGLU36 (beta glucosidase 36)
- CCR1 (cinnamoyl coa reductase 1)
- CENP-C (centromere protein C)
- CPK34 (calcium-dependent protein kinase 34)
- CRU3 (cruciferin 3)
- CYCT1;1 (cyclin T1;1)
- DRT111 (D111/G-patch domain-containing protein)
- EDA11 (Cysteine/Histidine-rich C1 domain family protein)
- ELIP1 (Chlorophyll A-B binding family protein)
- F3H (flavanone 3-hydroxylase)
- FADA (fatty acid desaturase A)
- FLS1 (flavonol synthase 1)
- FMO GS-OX3 (flavin-monooxygenase glucosinolate S-oxygenase 3)
- FTM1 (Plant stearoyl-acyl-carrier-protein desaturase family protein)
- GTL1 (GT-2-like 1)
- HB1 (hemoglobin 1)
- HO3 (heme oxygenase 3)
- ICL (isocitrate lyase)
- KAT5 (peroxisomal 3-keto-acyl-CoA thiolase 2)
- LEA (dehydrin LEA)
- MLO7 (Seven transmembrane MLO family protein)
- MSRB6 (methionine sulfoxide reductase B6)
- MYB64 (myb domain protein 64)
- NAC077 (NAC domain protein)
- NPQ1 (non-photochemical quenching 1)
- PFS2 (Homeodomain-like superfamily protein)
- PYL2 (PYR1-like 2)
- RING1B (RING 1B)
- STP9 (sugar transporter 9)

Authors: Liming Lai and Xijin Ge
Collection: Literature
